EC 1.14.19.21: cholesterol 7-desaturase (BRENDA)
Synonyms: C-7 cholesterol desaturase, C7-Des, cholesterol 7,8-dehydrogenase, DAF-36, DAF-36/Neverland, Des7, Des7p, Neverland, Nvd, sterol C7(8)-desaturase
BRENDA pathways: cholesterol biosynthesis
MetaCyc pathways: ecdysone and 20-hydroxyecdysone biosynthesis

Protein in Tetrahymena thermophila: studied in [Najle 2013]; TTHERM_00310640 (I7ML19) [Poklepovich 2015]
Natural substrates and products in Tetrahymena thermophila: 5alpha-cholest-22-en-3beta-ol + O2 + NADH + H+ -> 5alpha-cholesta-7,22-dien-3beta-ol + NAD+ + H2O [Najle 2013]; 5alpha-cholest-22-en-3beta-ol + O2 + NADPH + H+ -> 5alpha-cholesta-7,22-dien-3beta-ol + NADP+ + H2O [Najle 2013]; 5alpha-cholestan-3beta-ol + O2 + NADH + H+ -> 5alpha-cholest-7-en-3beta-ol + NAD+ + H2O [Najle 2013]; 5alpha-cholestan-3beta-ol + O2 + NADPH + H+ -> 5alpha-cholest-7-en-3beta-ol + NADP+ + H2O [Najle 2013]; cholesta-5,22-dien-3beta-ol + O2 + NADH + H+ -> cholesta-5,7,22-trien-3beta-ol + NAD+ + H2O [Najle 2013]; cholesta-5,22-dien-3beta-ol + O2 + NADPH + H+ -> cholesta-5,7,22-trien-3beta-ol + NADP+ + H2O [Najle 2013]; cholesterol + O2 + NADH + H+ -> cholesta-5,7-dien-3beta-ol + NAD+ + H2O [Najle 2013, Poklepovich 2015]; cholesterol + O2 + NADPH + H+ -> cholesta-5,7-dien-3beta-ol + NADP+ + H2O [Najle 2013, Poklepovich 2015]; 22-cholesten-3beta-ol + NADH + H+ -> 7,22-cholestadiene-3beta-ol + NAD+ + H2O [Poklepovich 2015]; 22-cholesten-3beta-ol + NADPH + H+ -> 7,22-cholestadiene-3beta-ol + NADP+ + H2O [Poklepovich 2015]; cholestan-3beta-ol + NADH + H+ -> 7-cholesten-3beta-ol + NAD+ + H2O [Poklepovich 2015]; cholestan-3beta-ol + NADPH + H+ -> 7-cholesten-3beta-ol + NADP+ + H2O [Poklepovich 2015]
Substrates and products in Tetrahymena thermophila: cholestanol + O2 + NADPH + H+ -> cholesta-5,7,22-trien-3beta-ol + NADP+ + H2O (product: main product) [Najle 2013]; stigmastanol + O2 + NADPH + H+ -> 5alpha-24-ethylcholest-7-en-3beta-ol + NADP+ + H2O (product: main product) [Najle 2013]; stigmasterol + O2 + NADPH + H+ -> (3beta,22E)-stigmasta-5,7,22-trien-3-ol + NADP+ + H2O (product: main product) [Najle 2013]
Cofactors in Tetrahymena thermophila: NADH [Najle 2013, Poklepovich 2015]; NADPH [Najle 2013, Poklepovich 2015]; [2Fe-2S]-center [Najle 2013, Poklepovich 2015]
Localisation in Tetrahymena thermophila: membrane (transmembrane protein) [Poklepovich 2015]; microsome [Poklepovich 2015]
Subunits in Tetrahymena thermophila: x * 63000, SDS-PAGE [Poklepovich 2015]
Molecular weight in Tetrahymena thermophila: 63000 Da (x * 63000, SDS-PAGE) [Poklepovich 2015]
Cloning in Tetrahymena thermophila: expressed in Sf9 insect cells [Poklepovich 2015]
Names used in Tetrahymena thermophila: C7-Des [Najle 2013]; Des7p [Najle 2013, Poklepovich 2015]; sterol C7(8)-desaturase [Najle 2013]; C-7 cholesterol desaturase [Poklepovich 2015]; Des7 [Poklepovich 2015]

Protein in Bombyx mori: nvd-Bm (Q1JUZ2) [Yoshiyama-Yanagawa 2011, Liu 2020]
Natural substrates and products in Bombyx mori: cholesterol + O2 + NADH + H+ -> cholesta-5,7-dien-3beta-ol + NAD+ + H2O [Yoshiyama-Yanagawa 2011]; cholesterol + O2 + NADPH + H+ -> cholesta-5,7-dien-3beta-ol + NADP+ + H2O [Yoshiyama-Yanagawa 2011]; cholesterol + O2 + NAD(P)H + H+ -> cholesta-5,7-dien-3beta-ol + NAD(P)+ + 2 H2O [Liu 2020]
Substrates and products in Bombyx mori: GC/MS analysis of 7-DHC and cholesterol levels in transgenic mammalian cells [Liu 2020]
Cofactors in Bombyx mori: NADH [Yoshiyama-Yanagawa 2011]; NADPH [Yoshiyama-Yanagawa 2011]; [2Fe-2S]-center [Yoshiyama-Yanagawa 2011]; NAD(P)H [Liu 2020]
Function in Bombyx mori: physiological function (enzyme NVD-BM decreases Akt1-Ser473 phosphorylation and inhibits cytoplasmic RELA translocation. NVD-BM is a tumor suppressor in malignant melanoma. Cholesterol 7-desaturase expression inhibits mammalian melanoma cell growth and migration. NVD-BM functions as a tumor suppressor via Akt1/NF-kappaB signaling) [Liu 2020]
Expression in Bombyx mori: up-regulated (the dual-input signals, RELA proto-oncogene (RELA) and signal transducer and activator of transcription 1 (STAT1), activate NVD-BM expression and repress melanoma cell proliferation and migration) [Liu 2020]
Localisation in Bombyx mori: microsome [Yoshiyama-Yanagawa 2011]
Variants in Bombyx mori: H190A (inactive) [Yoshiyama-Yanagawa 2011]; H282A (inactive) [Yoshiyama-Yanagawa 2011]; codon optimization of the gene encoding cholesterol 7-desaturase, NVD-BM, from Bombyx mori, significantly slows melanoma cell proliferation and migration, and inhibits cancer cell engraftment in nude mice, by converting cholesterol to toxic 7-dehydrocholesterol. Establishment of a synthetic genetic circuit to induce melanoma cell regression by sensing tumor specific signals in melanoma cells. The dual-input signals, RELA proto-oncogene (RELA) and signal transducer and activator of transcription 1 (STAT1), activate NVD-BM expression and repress melanoma cell proliferation and migration. Establishment of a dual-input biosensor to promote cancer cell regression via Akt1/NF-kappaB signaling [Liu 2020]
Cloning in Bombyx mori: expressed in Drosophila melanogaster S2 cells [Yoshiyama-Yanagawa 2011]; gene nvd-Bm, codon optimization, recombinant expression in human melanoma cells, quantitative RT-PCR enzyme expression analysis, recombinant expression in BALB/c-nu/nu xenograft mice [Liu 2020]
Application in Bombyx mori: medicine (therapeutic effects of cholesterol 7-desaturase in melanoma metabolism) [Liu 2020]
Names used in Bombyx mori: cholesterol 7,8-dehydrogenase [Yoshiyama-Yanagawa 2011]; Neverland [Yoshiyama-Yanagawa 2011]; Nvd [Yoshiyama-Yanagawa 2011]; cholesterol 7-desaturase [Liu 2020]; NVD-BM [Liu 2020]

Protein in Caenorhabditis elegans: studied in [Wollam 2011]; daf-36 (Q17938) [Yoshiyama-Yanagawa 2011]
Natural substrates and products in Caenorhabditis elegans: cholesterol + O2 + NADPH + H+ -> cholesta-5,7-dien-3beta-ol + NADP+ + H2O [Wollam 2011, Yoshiyama-Yanagawa 2011]; cholesterol + O2 + NADH + H+ -> cholesta-5,7-dien-3beta-ol + NADP+ + H2O [Yoshiyama-Yanagawa 2011]
Cofactors in Caenorhabditis elegans: NADPH [Wollam 2011, Yoshiyama-Yanagawa 2011]; NADH [Yoshiyama-Yanagawa 2011]; [2Fe-2S]-center [Yoshiyama-Yanagawa 2011]
Function in Caenorhabditis elegans: physiological function (the enzyme regulates DAF-12 activities for reproductive development and longevity by controlling dafachronic acids production) [Wollam 2011]
Localisation in Caenorhabditis elegans: microsome [Yoshiyama-Yanagawa 2011]
Variants in Caenorhabditis elegans: C122A (inactive) [Yoshiyama-Yanagawa 2011]; D234A (inactive) [Yoshiyama-Yanagawa 2011]
Cloning in Caenorhabditis elegans: expressed in Sf9 cells [Wollam 2011]; expressed in Drosophila melanogaster S2 cells [Yoshiyama-Yanagawa 2011]
Names used in Caenorhabditis elegans: DAF-36 [Wollam 2011]; cholesterol 7,8-dehydrogenase [Yoshiyama-Yanagawa 2011]; DAF-36/Neverland [Yoshiyama-Yanagawa 2011]

Protein in Penaeus monodon: A0A2I4PEL8 [Sathapondecha 2017]
Substrates and products in Penaeus monodon: cholesterol + O2 + NAD(P)H + H+ -> cholesta-5,7-dien-3beta-ol + NAD(P)+ + 2 H2O [Sathapondecha 2017]
Cofactors in Penaeus monodon: [2Fe-2S]-center (the enzyme structure contains a Rieske [2Fe-2S] domain motif 107AxxG209 with the highly conserved sequence C-X-H-X16-17-C-X2-H and a non-heme iron-binding motif E-X3-D-X2-H-X4-H) [Sathapondecha 2017]
Metals and ions in Penaeus monodon: Iron (the enzyme structure contains a Rieske [2Fe-2S] domain motif 107AxxG209 with the highly conserved sequence C-X-H-X16-17-C-X2-H and a non-heme iron-binding motif E-X3-D-X2-H-X4-H) [Sathapondecha 2017]
Function in Penaeus monodon: malfunction (silencing of PmNvd transcript in shrimp by specific double-stranded RNA (dsNvd) leads to prolonged molt duration with abnormal molting progression, i.e. the molting process got stuck at early premolt stage. In addition, the 20-hydroxyecdysone titer in hemolymph of dsNvd-injected shrimps is significantly reduced compared with that in NaCl-injected shrimps. Phenotype, overview) [Sathapondecha 2017]; metabolism (the cholesterol 7,8-dehydrogenase catalyzes the first step of the ecdysteroid biosynthesis converting cholesterol to 7-dehydrocholesterol) [Sathapondecha 2017]; physiological function (function of the enzyme in the molting process and molt regulation, crucial role of PmNvd in molt progression, particularly during the initiation of premolt phase via the regulation of ecdysteroid production) [Sathapondecha 2017]
Localisation in Penaeus monodon: membrane (the enzyme sequence contains the transmembrane motif 33WxxF59) [Sathapondecha 2017]
Source tissue in Penaeus monodon: the expression of PmNvd is dominantly in the Y-organ, but changes during molting period. The PmNvd mRNA level is low in intermolt and early premolt stages, then dramatically increases in the mid premolt stage. No enzyme expression in eyestalk, brain, thoracic ganglia, nerve cord, hepatopancreas, ovary, gills, muscle, and lymphoid organ, RT-PCR expression analysis [Sathapondecha 2017]; Y-organ (exclusive expression) [Sathapondecha 2017]
Variants in Penaeus monodon: construction and expression of double-stranded RNA specific to PmNvd (dsNvd) for silencing of the enzyme, effect of PmNvd knockdown on molting duration, phenotype, overview [Sathapondecha 2017]
Cloning in Penaeus monodon: DNA and amiino acid sequence determination and analysis, sequence comparisons and phylogenetic analysis, quantitative RT-PCR expression analysis [Sathapondecha 2017]
Names used in Penaeus monodon: cholesterol 7,8-dehydrogenase [Sathapondecha 2017]; PmNvd [Sathapondecha 2017]; Rieske domain oxygenase Neverland [Sathapondecha 2017]

Protein in Xenopus laevis: nvd (F7J184) [Yoshiyama-Yanagawa 2011]
Natural substrates and products in Xenopus laevis: cholesterol + O2 + NADH + H+ -> cholesta-5,7-dien-3beta-ol + NADP+ + H2O [Yoshiyama-Yanagawa 2011]; cholesterol + O2 + NADPH + H+ -> cholesta-5,7-dien-3beta-ol + NADP+ + H2O [Yoshiyama-Yanagawa 2011]
Cofactors in Xenopus laevis: NADH [Yoshiyama-Yanagawa 2011]; NADPH [Yoshiyama-Yanagawa 2011]; [2Fe-2S]-center [Yoshiyama-Yanagawa 2011]
Localisation in Xenopus laevis: microsome [Yoshiyama-Yanagawa 2011]
Variants in Xenopus laevis: C178A (inactive) [Yoshiyama-Yanagawa 2011]
Cloning in Xenopus laevis: expressed in Drosophila melanogaster S2 cells [Yoshiyama-Yanagawa 2011]
Names used in Xenopus laevis: cholesterol 7,8-dehydrogenase [Yoshiyama-Yanagawa 2011]; DAF-36/Neverland [Yoshiyama-Yanagawa 2011]; Nvd [Yoshiyama-Yanagawa 2011]

Protein in Danio rerio: nvd (Q6DHJ3) [Yoshiyama-Yanagawa 2011]
Natural substrates and products in Danio rerio: cholesterol + O2 + NADH + H+ -> cholesta-5,7-dien-3beta-ol + NADP+ + H2O [Yoshiyama-Yanagawa 2011]; cholesterol + O2 + NADPH + H+ -> cholesta-5,7-dien-3beta-ol + NADP+ + H2O [Yoshiyama-Yanagawa 2011]
Cofactors in Danio rerio: NADH [Yoshiyama-Yanagawa 2011]; NADPH [Yoshiyama-Yanagawa 2011]; [2Fe-2S]-center [Yoshiyama-Yanagawa 2011]
Localisation in Danio rerio: microsome [Yoshiyama-Yanagawa 2011]
Cloning in Danio rerio: expressed in Drosophila melanogaster S2 cells [Yoshiyama-Yanagawa 2011]
Names used in Danio rerio: cholesterol 7,8-dehydrogenase [Yoshiyama-Yanagawa 2011]; DAF-36/Neverland [Yoshiyama-Yanagawa 2011]; Nvd [Yoshiyama-Yanagawa 2011]

Protein in Hemicentrotus pulcherrimus: nvd-Hp (F7J188) [Yoshiyama-Yanagawa 2011]
Natural substrates and products in Hemicentrotus pulcherrimus: cholesterol + O2 + NADH + H+ -> cholesta-5,7-dien-3beta-ol + NADP+ + H2O [Yoshiyama-Yanagawa 2011]; cholesterol + O2 + NADPH + H+ -> cholesta-5,7-dien-3beta-ol + NADP+ + H2O [Yoshiyama-Yanagawa 2011]
Cofactors in Hemicentrotus pulcherrimus: NADH [Yoshiyama-Yanagawa 2011]; NADPH [Yoshiyama-Yanagawa 2011]; [2Fe-2S]-center [Yoshiyama-Yanagawa 2011]
Localisation in Hemicentrotus pulcherrimus: microsome [Yoshiyama-Yanagawa 2011]
Cloning in Hemicentrotus pulcherrimus: expressed in Drosophila melanogaster S2 cells [Yoshiyama-Yanagawa 2011]
Names used in Hemicentrotus pulcherrimus: cholesterol 7,8-dehydrogenase [Yoshiyama-Yanagawa 2011]; DAF-36/Neverland [Yoshiyama-Yanagawa 2011]; Nvd [Yoshiyama-Yanagawa 2011]

Protein in Ciona intestinalis: nvd-Ci-1 (F7J186) [Yoshiyama-Yanagawa 2011]
Natural substrates and products in Ciona intestinalis: cholesterol + O2 + NADH + H+ -> cholesta-5,7-dien-3beta-ol + NADP+ + H2O [Yoshiyama-Yanagawa 2011]; cholesterol + O2 + NADPH + H+ -> cholesta-5,7-dien-3beta-ol + NADP+ + H2O [Yoshiyama-Yanagawa 2011]
Cofactors in Ciona intestinalis: NADH [Yoshiyama-Yanagawa 2011]; NADPH [Yoshiyama-Yanagawa 2011]; [2Fe-2S]-center [Yoshiyama-Yanagawa 2011]
Localisation in Ciona intestinalis: microsome [Yoshiyama-Yanagawa 2011]
Names used in Ciona intestinalis: cholesterol 7,8-dehydrogenase [Yoshiyama-Yanagawa 2011]; DAF-36/Neverland [Yoshiyama-Yanagawa 2011]; Nvd [Yoshiyama-Yanagawa 2011]

Protein in no activity in mammalia: studied in [Liu 2020]

References:
[Wollam 2011] Wollam, J.; Magomedova, L.; Magner, D.B.; Shen, Y.; Rottiers, V.; Motola, D.L.; Mangelsdorf, D.J.; Cummins, C.L.; Antebi, A. The Rieske oxygenase DAF-36 functions as a cholesterol 7-desaturase in steroidogenic pathways governing longevity (2011), Aging Cell, 10, 879-884.
[Yoshiyama-Yanagawa 2011] Yoshiyama-Yanagawa, T.; Enya, S.; Shimada-Niwa, Y.; Yaguchi, S.; Haramoto, Y.; Matsuya, T.; Shiomi, K.; Sasakura, Y.; Takahashi, S.; Asashima, M.; Kataoka, H.; Niwa, R. The conserved Rieske oxygenase DAF-36/Neverland is a novel cholesterol-metabolizing enzyme (2011), J. Biol. Chem., 286, 25756-25762.
[Najle 2013] Najle, S.R.; Nusblat, A.D.; Nudel, C.B.; Uttaro, A.D. The sterol-C7 desaturase from the ciliate Tetrahymena thermophila is a Rieske oxygenase, which is highly conserved in animals (2013), Mol. Biol. Evol., 30, 1630-1643.
[Poklepovich 2015] Poklepovich, T.; Urtasun, N.; Miranda, M.; Nusblat, A.; Nudel, C. Expression and functional characterization of a C-7 cholesterol desaturase from Tetrahymena thermophila in an insect cell line (2015), Steroids, 96, 132-139.
[Sathapondecha 2017] Sathapondecha, P.; Panyim, S.; Udomkit, A. An essential role of Rieske domain oxygenase Neverland in the molting cycle of black tiger shrimp, Penaeus monodon (2017), Comp. Biochem. Physiol. A, 213, 11-19 .
[Liu 2020] Liu, J.; Cao, L.; Qu, J.Z.; Chen, T.T.; Su, Z.J.; Hu, Y.L.; Wang, Y.; Yao, M.D.; Xiao, W.H.; Li, C.; Li, B.; Yuan, Y.J. NVD-BM-mediated genetic biosensor triggers accumulation of 7-dehydrocholesterol and inhibits melanoma via Akt1/NF-kappaB signaling (2020), Aging, 12, 15021-15036.